Methylene Blue
organism not stated, Comparative Toxicogenomics Database, MeSH D008751

Methylene Blue results in decreased susceptibility to protein:
- OXT (PMID 7870289)

Interactions in context:
- Methylene Blue inhibits the reaction [Rapeseed Oil results in increased expression of COL1A1 mRNA] (PMID 8119541)
